BA synthesis and transport pathway
Inherited Cholestatic Diseases in the Era of Personalized Medicine. Alyssa Goldberg, et al. Clin Liver Dis (Hoboken). 2020 Mar;15(3):105-109. PMC7128029, F1

BA synthesis and transport pathway. BAs are taken up by NTCP, OST‐α, and OST‐β on the hepatocyte basolateral membrane, as well as synthesized from cholesterol by CYP7A1, followed by transport into canaliculi by the BSEP. Other constituents of bile include phosphatidylcholine, transported by canalicular MDR3, and phosphatidylserine, shuttled by canalicular ATP8B1. The TJP2 maintains the canalicular membrane and inhibits the reflux of BA back into the hepatocyte. The master regulator of BA metabolism is FXR, which is induced by BA and activates SHP, leading to inhibition of both NTCP transport of BA into the hepatocyte and CYP7A1‐induced synthesis of BA, and stimulates BSEP export of BA. The protein defects associated with the various PFIC types are highlighted with a black outline. (Not shown is MYO5B, which interacts with RAB11A, altering the targeting of BSEP to the canalicular membrane.) Approximately 95% of BAs are taken up by the ASBT on the ileal enterocyte and enter the portal circulation through enterocyte transporters OST‐α, OST‐β, and MRP3, resulting in enterohepatic recirculation of BAs. BAs also induce enterocyte FXR, leading to FGF19/FGFR4 activation with downstream inhibition of CYP7A1‐induced BA synthesis. Adapted with permission from Nature Reviews Gastroenterology & Hepatology. Copyright 2019, Springer Nature Publishing AG. Abbreviation: PS, phosphatidylserine.

Text mining of the figure suggests these Homo sapiens genes: PC, CYP7A1, TJP2, FGF19, ATP8B1
